Automatic matches of the figure's words to Homo sapiens gene names (unchecked): LATS2, LATS1, NF2, MST1, MOB1A, MOB1B

Caption: Mechano-transduction pathways regulating YAP/TAZ activity. This schematic shows how mechanical signals—such as ECM stiffness, mechanical stretch, and shear stress—modulate YAP/TAZ activity via Hippo-dependent and independent pathways. The Hippo pathway’s core kinases, MST1/2 and LATS1/2, respond to mechanical cues to regulate YAP/TAZ phosphorylation and localization. Alternatively, these mechanical stimuli can bypass the kinase cascade, influencing YAP/TAZ localization through cytoplasmic and nuclear actin dynamics
Paper: Exploring the Revolutionary Impact of YAP Pathways on Physical and Rehabilitation Medicine. Carmelo Pirri, et al. Biomolecules. 2025 Jan;15(1). PMC11764055, F2
Pathway figure: Mechano-transduction pathways regulating YAP/TAZ activity
